Signalling family: Glutamate signalling (part 1 of 2)
Organism: Homo sapiens
Source: CellChatDB v2

Ligand -> receptor pairs (+ joins subunits):
1. SLC17A6+GLS -> GRIA1 (non-protein signaling; PMID 24155668, 14612154)
2. SLC17A7+GLS -> GRIA1 (non-protein signaling; PMID 24155668, 14612154)
3. SLC17A8+GLS -> GRIA1 (non-protein signaling; PMID 24155668, 14612154)
4. SLC1A1+GLS -> GRIA1 (non-protein signaling; PMID 24155668, 14612154)
5. SLC1A2+GLS -> GRIA1 (non-protein signaling; PMID 24155668, 14612154)
6. SLC1A3+GLS -> GRIA1 (non-protein signaling; PMID 24155668, 14612154)
7. SLC1A6+GLS -> GRIA1 (non-protein signaling; PMID 24155668, 14612154)
8. SLC1A7+GLS -> GRIA1 (non-protein signaling; PMID 24155668, 14612154)
9. SLC17A6+GLS2 -> GRIA1 (non-protein signaling; PMID 24155668, 14612154)
10. SLC17A7+GLS2 -> GRIA1 (non-protein signaling; PMID 24155668, 14612154)
11. SLC17A8+GLS2 -> GRIA1 (non-protein signaling; PMID 24155668, 14612154)
12. SLC1A1+GLS2 -> GRIA1 (non-protein signaling; PMID 24155668, 14612154)
13. SLC1A2+GLS2 -> GRIA1 (non-protein signaling; PMID 24155668, 14612154)
14. SLC1A3+GLS2 -> GRIA1 (non-protein signaling; PMID 24155668, 14612154)
15. SLC1A6+GLS2 -> GRIA1 (non-protein signaling; PMID 24155668, 14612154)
16. SLC1A7+GLS2 -> GRIA1 (non-protein signaling; PMID 24155668, 14612154)
17. SLC17A6+GLS -> GRIA2 (non-protein signaling; PMID 24155668, 14612154)
18. SLC17A7+GLS -> GRIA2 (non-protein signaling; PMID 24155668, 14612154)
19. SLC17A8+GLS -> GRIA2 (non-protein signaling; PMID 24155668, 14612154)
20. SLC1A1+GLS -> GRIA2 (non-protein signaling; PMID 24155668, 14612154)
21. SLC1A2+GLS -> GRIA2 (non-protein signaling; PMID 24155668, 14612154)
22. SLC1A3+GLS -> GRIA2 (non-protein signaling; PMID 24155668, 14612154)
23. SLC1A6+GLS -> GRIA2 (non-protein signaling; PMID 24155668, 14612154)
24. SLC1A7+GLS -> GRIA2 (non-protein signaling; PMID 24155668, 14612154)
25. SLC17A6+GLS2 -> GRIA2 (non-protein signaling; PMID 24155668, 14612154)
26. SLC17A7+GLS2 -> GRIA2 (non-protein signaling; PMID 24155668, 14612154)
27. SLC17A8+GLS2 -> GRIA2 (non-protein signaling; PMID 24155668, 14612154)
28. SLC1A1+GLS2 -> GRIA2 (non-protein signaling; PMID 24155668, 14612154)
29. SLC1A2+GLS2 -> GRIA2 (non-protein signaling; PMID 24155668, 14612154)
30. SLC1A3+GLS2 -> GRIA2 (non-protein signaling; PMID 24155668, 14612154)
31. SLC1A6+GLS2 -> GRIA2 (non-protein signaling; PMID 24155668, 14612154)
32. SLC1A7+GLS2 -> GRIA2 (non-protein signaling; PMID 24155668, 14612154)
33. SLC17A6+GLS -> GRIA3 (non-protein signaling; PMID 24155668, 14612154)
34. SLC17A7+GLS -> GRIA3 (non-protein signaling; PMID 24155668, 14612154)
35. SLC17A8+GLS -> GRIA3 (non-protein signaling; PMID 24155668, 14612154)
36. SLC1A1+GLS -> GRIA3 (non-protein signaling; PMID 24155668, 14612154)
37. SLC1A2+GLS -> GRIA3 (non-protein signaling; PMID 24155668, 14612154)
38. SLC1A3+GLS -> GRIA3 (non-protein signaling; PMID 24155668, 14612154)
39. SLC1A6+GLS -> GRIA3 (non-protein signaling; PMID 24155668, 14612154)
40. SLC1A7+GLS -> GRIA3 (non-protein signaling; PMID 24155668, 14612154)
41. SLC17A6+GLS2 -> GRIA3 (non-protein signaling; PMID 24155668, 14612154)
42. SLC17A7+GLS2 -> GRIA3 (non-protein signaling; PMID 24155668, 14612154)
43. SLC17A8+GLS2 -> GRIA3 (non-protein signaling; PMID 24155668, 14612154)
44. SLC1A1+GLS2 -> GRIA3 (non-protein signaling; PMID 24155668, 14612154)
45. SLC1A2+GLS2 -> GRIA3 (non-protein signaling; PMID 24155668, 14612154)
46. SLC1A3+GLS2 -> GRIA3 (non-protein signaling; PMID 24155668, 14612154)
47. SLC1A6+GLS2 -> GRIA3 (non-protein signaling; PMID 24155668, 14612154)
48. SLC1A7+GLS2 -> GRIA3 (non-protein signaling; PMID 24155668, 14612154)
49. SLC17A6+GLS -> GRIA4 (non-protein signaling; PMID 24155668, 14612154)
50. SLC17A7+GLS -> GRIA4 (non-protein signaling; PMID 24155668, 14612154)
51. SLC17A8+GLS -> GRIA4 (non-protein signaling; PMID 24155668, 14612154)
52. SLC1A1+GLS -> GRIA4 (non-protein signaling; PMID 24155668, 14612154)
53. SLC1A2+GLS -> GRIA4 (non-protein signaling; PMID 24155668, 14612154)
54. SLC1A3+GLS -> GRIA4 (non-protein signaling; PMID 24155668, 14612154)
55. SLC1A6+GLS -> GRIA4 (non-protein signaling; PMID 24155668, 14612154)
56. SLC1A7+GLS -> GRIA4 (non-protein signaling; PMID 24155668, 14612154)
57. SLC17A6+GLS2 -> GRIA4 (non-protein signaling; PMID 24155668, 14612154)
58. SLC17A7+GLS2 -> GRIA4 (non-protein signaling; PMID 24155668, 14612154)
59. SLC17A8+GLS2 -> GRIA4 (non-protein signaling; PMID 24155668, 14612154)
60. SLC1A1+GLS2 -> GRIA4 (non-protein signaling; PMID 24155668, 14612154)
61. SLC1A2+GLS2 -> GRIA4 (non-protein signaling; PMID 24155668, 14612154)
62. SLC1A3+GLS2 -> GRIA4 (non-protein signaling; PMID 24155668, 14612154)
63. SLC1A6+GLS2 -> GRIA4 (non-protein signaling; PMID 24155668, 14612154)
64. SLC1A7+GLS2 -> GRIA4 (non-protein signaling; PMID 24155668, 14612154)
65. NRXN1+CBLN1 -> GRID2 (non-protein signaling; PMID 24155668, 14612154)
66. SLC17A6+GLS -> GRIK1 (non-protein signaling; PMID 24155668, 14612154)
67. SLC17A7+GLS -> GRIK1 (non-protein signaling; PMID 24155668, 14612154)
68. SLC17A8+GLS -> GRIK1 (non-protein signaling; PMID 24155668, 14612154)
69. SLC1A1+GLS -> GRIK1 (non-protein signaling; PMID 24155668, 14612154)
70. SLC1A2+GLS -> GRIK1 (non-protein signaling; PMID 24155668, 14612154)
71. SLC1A3+GLS -> GRIK1 (non-protein signaling; PMID 24155668, 14612154)
72. SLC1A6+GLS -> GRIK1 (non-protein signaling; PMID 24155668, 14612154)
73. SLC1A7+GLS -> GRIK1 (non-protein signaling; PMID 24155668, 14612154)
74. SLC17A6+GLS2 -> GRIK1 (non-protein signaling; PMID 24155668, 14612154)
75. SLC17A7+GLS2 -> GRIK1 (non-protein signaling; PMID 24155668, 14612154)
76. SLC17A8+GLS2 -> GRIK1 (non-protein signaling; PMID 24155668, 14612154)
77. SLC1A1+GLS2 -> GRIK1 (non-protein signaling; PMID 24155668, 14612154)
78. SLC1A2+GLS2 -> GRIK1 (non-protein signaling; PMID 24155668, 14612154)
79. SLC1A3+GLS2 -> GRIK1 (non-protein signaling; PMID 24155668, 14612154)
80. SLC1A6+GLS2 -> GRIK1 (non-protein signaling; PMID 24155668, 14612154)
81. SLC1A7+GLS2 -> GRIK1 (non-protein signaling; PMID 24155668, 14612154)
82. SLC17A6+GLS -> GRIK2 (non-protein signaling; PMID 24155668, 14612154)
83. SLC17A7+GLS -> GRIK2 (non-protein signaling; PMID 24155668, 14612154)
84. SLC17A8+GLS -> GRIK2 (non-protein signaling; PMID 24155668, 14612154)
85. SLC1A1+GLS -> GRIK2 (non-protein signaling; PMID 24155668, 14612154)
86. SLC1A2+GLS -> GRIK2 (non-protein signaling; PMID 24155668, 14612154)
87. SLC1A3+GLS -> GRIK2 (non-protein signaling; PMID 24155668, 14612154)
88. SLC1A6+GLS -> GRIK2 (non-protein signaling; PMID 24155668, 14612154)
89. SLC1A7+GLS -> GRIK2 (non-protein signaling; PMID 24155668, 14612154)
90. SLC17A6+GLS2 -> GRIK2 (non-protein signaling; PMID 24155668, 14612154)
91. SLC17A7+GLS2 -> GRIK2 (non-protein signaling; PMID 24155668, 14612154)
92. SLC17A8+GLS2 -> GRIK2 (non-protein signaling; PMID 24155668, 14612154)
93. SLC1A1+GLS2 -> GRIK2 (non-protein signaling; PMID 24155668, 14612154)
94. SLC1A2+GLS2 -> GRIK2 (non-protein signaling; PMID 24155668, 14612154)
95. SLC1A3+GLS2 -> GRIK2 (non-protein signaling; PMID 24155668, 14612154)
96. SLC1A6+GLS2 -> GRIK2 (non-protein signaling; PMID 24155668, 14612154)
97. SLC1A7+GLS2 -> GRIK2 (non-protein signaling; PMID 24155668, 14612154)
98. SLC17A6+GLS -> GRIK3 (non-protein signaling; PMID 24155668, 14612154)
99. SLC17A7+GLS -> GRIK3 (non-protein signaling; PMID 24155668, 14612154)
100. SLC17A8+GLS -> GRIK3 (non-protein signaling; PMID 24155668, 14612154)
101. SLC1A1+GLS -> GRIK3 (non-protein signaling; PMID 24155668, 14612154)
102. SLC1A2+GLS -> GRIK3 (non-protein signaling; PMID 24155668, 14612154)
103. SLC1A3+GLS -> GRIK3 (non-protein signaling; PMID 24155668, 14612154)
104. SLC1A6+GLS -> GRIK3 (non-protein signaling; PMID 24155668, 14612154)
105. SLC1A7+GLS -> GRIK3 (non-protein signaling; PMID 24155668, 14612154)
106. SLC17A6+GLS2 -> GRIK3 (non-protein signaling; PMID 24155668, 14612154)
107. SLC17A7+GLS2 -> GRIK3 (non-protein signaling; PMID 24155668, 14612154)
108. SLC17A8+GLS2 -> GRIK3 (non-protein signaling; PMID 24155668, 14612154)
109. SLC1A1+GLS2 -> GRIK3 (non-protein signaling; PMID 24155668, 14612154)
110. SLC1A2+GLS2 -> GRIK3 (non-protein signaling; PMID 24155668, 14612154)
111. SLC1A3+GLS2 -> GRIK3 (non-protein signaling; PMID 24155668, 14612154)
112. SLC1A6+GLS2 -> GRIK3 (non-protein signaling; PMID 24155668, 14612154)
113. SLC1A7+GLS2 -> GRIK3 (non-protein signaling; PMID 24155668, 14612154)
114. SLC17A6+GLS -> GRM1 (non-protein signaling; PMID 24155668, 14612154)
115. SLC17A7+GLS -> GRM1 (non-protein signaling; PMID 24155668, 14612154)
116. SLC17A8+GLS -> GRM1 (non-protein signaling; PMID 24155668, 14612154)
117. SLC1A1+GLS -> GRM1 (non-protein signaling; PMID 24155668, 14612154)
118. SLC1A2+GLS -> GRM1 (non-protein signaling; PMID 24155668, 14612154)
119. SLC1A3+GLS -> GRM1 (non-protein signaling; PMID 24155668, 14612154)
120. SLC1A6+GLS -> GRM1 (non-protein signaling; PMID 24155668, 14612154)
121. SLC1A7+GLS -> GRM1 (non-protein signaling; PMID 24155668, 14612154)
122. SLC17A6+GLS2 -> GRM1 (non-protein signaling; PMID 24155668, 14612154)
123. SLC17A7+GLS2 -> GRM1 (non-protein signaling; PMID 24155668, 14612154)
124. SLC17A8+GLS2 -> GRM1 (non-protein signaling; PMID 24155668, 14612154)
125. SLC1A1+GLS2 -> GRM1 (non-protein signaling; PMID 24155668, 14612154)
126. SLC1A2+GLS2 -> GRM1 (non-protein signaling; PMID 24155668, 14612154)
127. SLC1A3+GLS2 -> GRM1 (non-protein signaling; PMID 24155668, 14612154)
128. SLC1A6+GLS2 -> GRM1 (non-protein signaling; PMID 24155668, 14612154)
129. SLC1A7+GLS2 -> GRM1 (non-protein signaling; PMID 24155668, 14612154)
130. SLC17A6+GLS -> GRM2 (non-protein signaling; PMID 24155668, 14612154)
131. SLC17A7+GLS -> GRM2 (non-protein signaling; PMID 24155668, 14612154)
132. SLC17A8+GLS -> GRM2 (non-protein signaling; PMID 24155668, 14612154)
133. SLC1A1+GLS -> GRM2 (non-protein signaling; PMID 24155668, 14612154)
134. SLC1A2+GLS -> GRM2 (non-protein signaling; PMID 24155668, 14612154)
135. SLC1A3+GLS -> GRM2 (non-protein signaling; PMID 24155668, 14612154)
136. SLC1A6+GLS -> GRM2 (non-protein signaling; PMID 24155668, 14612154)
137. SLC1A7+GLS -> GRM2 (non-protein signaling; PMID 24155668, 14612154)
138. SLC17A6+GLS2 -> GRM2 (non-protein signaling; PMID 24155668, 14612154)
139. SLC17A7+GLS2 -> GRM2 (non-protein signaling; PMID 24155668, 14612154)
140. SLC17A8+GLS2 -> GRM2 (non-protein signaling; PMID 24155668, 14612154)
141. SLC1A1+GLS2 -> GRM2 (non-protein signaling; PMID 24155668, 14612154)
142. SLC1A2+GLS2 -> GRM2 (non-protein signaling; PMID 24155668, 14612154)
143. SLC1A3+GLS2 -> GRM2 (non-protein signaling; PMID 24155668, 14612154)
144. SLC1A6+GLS2 -> GRM2 (non-protein signaling; PMID 24155668, 14612154)
145. SLC1A7+GLS2 -> GRM2 (non-protein signaling; PMID 24155668, 14612154)
146. SLC17A6+GLS -> GRM3 (non-protein signaling; PMID 24155668, 14612154)
147. SLC17A7+GLS -> GRM3 (non-protein signaling; PMID 24155668, 14612154)
148. SLC17A8+GLS -> GRM3 (non-protein signaling; PMID 24155668, 14612154)
149. SLC1A1+GLS -> GRM3 (non-protein signaling; PMID 24155668, 14612154)
150. SLC1A2+GLS -> GRM3 (non-protein signaling; PMID 24155668, 14612154)
151. SLC1A3+GLS -> GRM3 (non-protein signaling; PMID 24155668, 14612154)
152. SLC1A6+GLS -> GRM3 (non-protein signaling; PMID 24155668, 14612154)
153. SLC1A7+GLS -> GRM3 (non-protein signaling; PMID 24155668, 14612154)
154. SLC17A6+GLS2 -> GRM3 (non-protein signaling; PMID 24155668, 14612154)
155. SLC17A7+GLS2 -> GRM3 (non-protein signaling; PMID 24155668, 14612154)
156. SLC17A8+GLS2 -> GRM3 (non-protein signaling; PMID 24155668, 14612154)
157. SLC1A1+GLS2 -> GRM3 (non-protein signaling; PMID 24155668, 14612154)
158. SLC1A2+GLS2 -> GRM3 (non-protein signaling; PMID 24155668, 14612154)
159. SLC1A3+GLS2 -> GRM3 (non-protein signaling; PMID 24155668, 14612154)
160. SLC1A6+GLS2 -> GRM3 (non-protein signaling; PMID 24155668, 14612154)
161. SLC1A7+GLS2 -> GRM3 (non-protein signaling; PMID 24155668, 14612154)
162. SLC17A6+GLS -> GRM4 (non-protein signaling; PMID 24155668, 14612154)
163. SLC17A7+GLS -> GRM4 (non-protein signaling; PMID 24155668, 14612154)
164. SLC17A8+GLS -> GRM4 (non-protein signaling; PMID 24155668, 14612154)
165. SLC1A1+GLS -> GRM4 (non-protein signaling; PMID 24155668, 14612154)
166. SLC1A2+GLS -> GRM4 (non-protein signaling; PMID 24155668, 14612154)
167. SLC1A3+GLS -> GRM4 (non-protein signaling; PMID 24155668, 14612154)
168. SLC1A6+GLS -> GRM4 (non-protein signaling; PMID 24155668, 14612154)
169. SLC1A7+GLS -> GRM4 (non-protein signaling; PMID 24155668, 14612154)
170. SLC17A6+GLS2 -> GRM4 (non-protein signaling; PMID 24155668, 14612154)
171. SLC17A7+GLS2 -> GRM4 (non-protein signaling; PMID 24155668, 14612154)
172. SLC17A8+GLS2 -> GRM4 (non-protein signaling; PMID 24155668, 14612154)
173. SLC1A1+GLS2 -> GRM4 (non-protein signaling; PMID 24155668, 14612154)
174. SLC1A2+GLS2 -> GRM4 (non-protein signaling; PMID 24155668, 14612154)
175. SLC1A3+GLS2 -> GRM4 (non-protein signaling; PMID 24155668, 14612154)
176. SLC1A6+GLS2 -> GRM4 (non-protein signaling; PMID 24155668, 14612154)
177. SLC1A7+GLS2 -> GRM4 (non-protein signaling; PMID 24155668, 14612154)
178. SLC17A6+GLS -> GRM5 (non-protein signaling; PMID 24155668, 14612154)
179. SLC17A7+GLS -> GRM5 (non-protein signaling; PMID 24155668, 14612154)
180. SLC17A8+GLS -> GRM5 (non-protein signaling; PMID 24155668, 14612154)
181. SLC1A1+GLS -> GRM5 (non-protein signaling; PMID 24155668, 14612154)
182. SLC1A2+GLS -> GRM5 (non-protein signaling; PMID 24155668, 14612154)
183. SLC1A3+GLS -> GRM5 (non-protein signaling; PMID 24155668, 14612154)
184. SLC1A6+GLS -> GRM5 (non-protein signaling; PMID 24155668, 14612154)
185. SLC1A7+GLS -> GRM5 (non-protein signaling; PMID 24155668, 14612154)
186. SLC17A6+GLS2 -> GRM5 (non-protein signaling; PMID 24155668, 14612154)
187. SLC17A7+GLS2 -> GRM5 (non-protein signaling; PMID 24155668, 14612154)
188. SLC17A8+GLS2 -> GRM5 (non-protein signaling; PMID 24155668, 14612154)
189. SLC1A1+GLS2 -> GRM5 (non-protein signaling; PMID 24155668, 14612154)
190. SLC1A2+GLS2 -> GRM5 (non-protein signaling; PMID 24155668, 14612154)
191. SLC1A3+GLS2 -> GRM5 (non-protein signaling; PMID 24155668, 14612154)
192. SLC1A6+GLS2 -> GRM5 (non-protein signaling; PMID 24155668, 14612154)
193. SLC1A7+GLS2 -> GRM5 (non-protein signaling; PMID 24155668, 14612154)
194. SLC17A6+GLS -> GRM6 (non-protein signaling; PMID 24155668, 14612154)
195. SLC17A7+GLS -> GRM6 (non-protein signaling; PMID 24155668, 14612154)
196. SLC17A8+GLS -> GRM6 (non-protein signaling; PMID 24155668, 14612154)
197. SLC1A1+GLS -> GRM6 (non-protein signaling; PMID 24155668, 14612154)
198. SLC1A2+GLS -> GRM6 (non-protein signaling; PMID 24155668, 14612154)
199. SLC1A3+GLS -> GRM6 (non-protein signaling; PMID 24155668, 14612154)
200. SLC1A6+GLS -> GRM6 (non-protein signaling; PMID 24155668, 14612154)
201. SLC1A7+GLS -> GRM6 (non-protein signaling; PMID 24155668, 14612154)
202. SLC17A6+GLS2 -> GRM6 (non-protein signaling; PMID 24155668, 14612154)
203. SLC17A7+GLS2 -> GRM6 (non-protein signaling; PMID 24155668, 14612154)
204. SLC17A8+GLS2 -> GRM6 (non-protein signaling; PMID 24155668, 14612154)
205. SLC1A1+GLS2 -> GRM6 (non-protein signaling; PMID 24155668, 14612154)
206. SLC1A2+GLS2 -> GRM6 (non-protein signaling; PMID 24155668, 14612154)
207. SLC1A3+GLS2 -> GRM6 (non-protein signaling; PMID 24155668, 14612154)
208. SLC1A6+GLS2 -> GRM6 (non-protein signaling; PMID 24155668, 14612154)
209. SLC1A7+GLS2 -> GRM6 (non-protein signaling; PMID 24155668, 14612154)
210. SLC17A6+GLS -> GRM7 (non-protein signaling; PMID 24155668, 14612154)
211. SLC17A7+GLS -> GRM7 (non-protein signaling; PMID 24155668, 14612154)
212. SLC17A8+GLS -> GRM7 (non-protein signaling; PMID 24155668, 14612154)
213. SLC1A1+GLS -> GRM7 (non-protein signaling; PMID 24155668, 14612154)
214. SLC1A2+GLS -> GRM7 (non-protein signaling; PMID 24155668, 14612154)
215. SLC1A3+GLS -> GRM7 (non-protein signaling; PMID 24155668, 14612154)
216. SLC1A6+GLS -> GRM7 (non-protein signaling; PMID 24155668, 14612154)
217. SLC1A7+GLS -> GRM7 (non-protein signaling; PMID 24155668, 14612154)
218. SLC17A6+GLS2 -> GRM7 (non-protein signaling; PMID 24155668, 14612154)
219. SLC17A7+GLS2 -> GRM7 (non-protein signaling; PMID 24155668, 14612154)
220. SLC17A8+GLS2 -> GRM7 (non-protein signaling; PMID 24155668, 14612154)

Ligand-side genes: CBLN1 (Cerebellin-1); GLS (Glutaminase kidney isoform, mitochondrial); GLS2 (Glutaminase liver isoform, mitochondrial); NRXN1 (Neurexin-1); SLC17A6 (Vesicular glutamate transporter 2); SLC17A7 (Vesicular glutamate transporter 1); SLC17A8 (Vesicular glutamate transporter 3); SLC1A1 (Excitatory amino acid transporter 3); SLC1A2 (Excitatory amino acid transporter 2); SLC1A3 (Excitatory amino acid transporter 1); SLC1A6 (Excitatory amino acid transporter 4); SLC1A7 (Excitatory amino acid transporter 5)
Receptor genes: GRIA1 (Glutamate receptor 1); GRIA2 (Glutamate receptor 2); GRIA3 (Glutamate receptor 3); GRIA4 (Glutamate receptor 4); GRID2 (Glutamate receptor ionotropic, delta-2); GRIK1 (Glutamate receptor ionotropic, kainate 1); GRIK2 (Glutamate receptor ionotropic, kainate 2); GRIK3 (Glutamate receptor ionotropic, kainate 3); GRIK4 (Glutamate receptor ionotropic, kainate 4); GRIK5 (Glutamate receptor ionotropic, kainate 5); GRIN1 (Glutamate receptor ionotropic, NMDA 1); GRIN2A (Glutamate receptor ionotropic, NMDA 2A); GRIN2B (Glutamate receptor ionotropic, NMDA 2B); GRIN2C (Glutamate receptor ionotropic, NMDA 2C); GRIN2D (Glutamate receptor ionotropic, NMDA 2D); GRM1 (Metabotropic glutamate receptor 1); GRM2 (Metabotropic glutamate receptor 2); GRM3 (Metabotropic glutamate receptor 3); GRM4 (Metabotropic glutamate receptor 4); GRM5 (Metabotropic glutamate receptor 5); GRM6 (Metabotropic glutamate receptor 6); GRM7 (Metabotropic glutamate receptor 7); GRM8 (Metabotropic glutamate receptor 8)